Reaction: 1,2-Diacyl-sn-glycerol(18:2(9Z,12Z)/20:5(5Z,8Z,11Z,14Z,17Z)) + (5Z,8Z,11Z,14Z)-eicosatetraenoyl-CoA = Triacylglycerol (18:2(9Z,12Z)/20:5(5Z,8Z,11Z,14Z,17Z)/20:4(5Z,8Z,11Z,14Z)) + CoA
Not balanced or not checked.
Compounds:
- 1,2-Diacyl-sn-glycerol(18:2(9Z,12Z)/20:5(5Z,8Z,11Z,14Z,17Z)) (MNXM1091559; biggM:12dgr182n6205n3)
- (5Z,8Z,11Z,14Z)-eicosatetraenoyl-CoA (MNXM1104493; chebi:57368), C41H62N7O17P3S, charge -4, SMILES CCCCC/C=C\C/C=C\C/C=C\C/C=C\CCCC(=O)SCCNC(=O)CCNC(=O)[C@H](O)C(C)(C)COP(=O)([O-])OP(=O)([O-])OC[C@H]1O[C@@H](N2C=NC3=C2N=CN=C3N)[C@H](O)[C@@H]1OP(=O)([O-])[O-]
- Triacylglycerol (18:2(9Z,12Z)/20:5(5Z,8Z,11Z,14Z,17Z)/20:4(5Z,8Z,11Z,14Z)) (MNXM1094225; biggM:tag182n6205n3204n6)
- CoA (MNXM727276; chebi:57287), C21H32N7O16P3S, charge -4, SMILES CC(C)(COP(=O)([O-])OP(=O)([O-])OC[C@H]1O[C@@H](N2C=NC3=C2N=CN=C3N)[C@H](O)[C@@H]1OP(=O)([O-])[O-])[C@@H](O)C(=O)NCCC(=O)NCCS

The same reaction in each source database:
- BiGG: Coenzyme A + Triacylglycerol (18:2(9Z,12Z)/20:5(5Z,8Z,11Z,14Z,17Z)/20:4(5Z,8Z,11Z,14Z)) = C20:4-CoA + 1,2-Diacyl-sn-glycerol(18:2(9Z,12Z)/20:5(5Z,8Z,11Z,14Z,17Z))

Names: Acyl-CoA: diacylglycerol acyltransferase (18:2(9Z,12Z)/20:5(5Z,8Z,11Z,14Z,17Z)/20:4(5Z,8Z,11Z,14Z))

Source identifiers: BiGG ACOADAGAT_LNA_EPA_ARA_c
MetaNetX MNXR154290
